Pathway: pyridoxine 5'-phosphate biosynthesis
Organism: Shigella boydii serotype 4 (strain Sb227)

Class: Cofactor biosynthesis

Sub-pathway: pyridoxine 5'-phosphate from D-erythrose 4-phosphate
Step 1 of 5: D-erythrose-4-phosphate dehydrogenase, gene epd (SBO_3066), UniProt Q31WI6, EC 1.2.1.72
  D-erythrose 4-phosphate + NAD(+) + H2O = 4-phospho-D-erythronate + NADH + 2 H(+) [RHEA:12056]
  Location: Cytoplasm
  Function: Catalyzes the NAD-dependent conversion of D-erythrose 4-phosphate to 4-phosphoerythronate.
  Evidence for the pathway: by sequence model
Step 2 of 5: Erythronate-4-phosphate dehydrogenase, gene pdxB (SBO_2357), UniProt Q31YD8, EC 1.1.1.290
  4-phospho-D-erythronate + NAD(+) = (R)-3-hydroxy-2-oxo-4-phosphooxybutanoate + NADH + H(+) [RHEA:18829]
  Location: Cytoplasm
  Evidence for the pathway: by sequence model
Step 3 of 5: Phosphoserine aminotransferase, gene serC (SBO_2193), UniProt Q31YU4, EC 2.6.1.52
  O-phospho-L-serine + 2-oxoglutarate = 3-phosphooxypyruvate + L-glutamate [RHEA:14329]
  4-(phosphooxy)-L-threonine + 2-oxoglutarate = (R)-3-hydroxy-2-oxo-4-phosphooxybutanoate + L-glutamate [RHEA:16573]
  Cofactors: pyridoxal 5'-phosphate
  Location: Cytoplasm
  Evidence for the pathway: by sequence model
Step 4 of 5: 4-hydroxythreonine-4-phosphate dehydrogenase, gene pdxA (SBO_0041), UniProt Q326I1, EC 1.1.1.262
  4-(phosphooxy)-L-threonine + NAD(+) = 3-amino-2-oxopropyl phosphate + CO2 + NADH [RHEA:32275]
  Cofactors: Zn(2+), Mg(2+), Co(2+)
  Location: Cytoplasm
  Evidence for the pathway: by sequence model
Step 5 of 5: Pyridoxine 5'-phosphate synthase, gene pdxJ (SBO_2592), UniProt Q31XS3, EC 2.6.99.2
  3-amino-2-oxopropyl phosphate + 1-deoxy-D-xylulose 5-phosphate = pyridoxine 5'-phosphate + phosphate + 2 H2O + H(+) [RHEA:15265]
  Location: Cytoplasm
  Function: Catalyzes the complicated ring closure reaction between the two acyclic compounds 1-deoxy-D-xylulose-5-phosphate (DXP) and 3-amino-2-oxopropyl phosphate (1-amino-acetone-3-phosphate or AAP) to form pyridoxine 5'-phosphate (PNP) and inorganic phosphate.
  Evidence for the pathway: by sequence model
